Tumor suppressor p53 signaling pathway
The Regulation of Ferroptosis by Tumor Suppressor p53 and its Pathway. Juan Liu, et al. Int J Mol Sci. 2020 Nov;21(21):8387. PMC7664917, F1

Tumor suppressor p53 signaling pathway. p53 protein is accumulated and activated in cells in response to various stress signals. Once activated, p53 transcriptionally regulates the expression of select target genes to regulate different cellular processes, including cell cycle arrest, senescence, apoptosis, metabolism and ferroptosis. MDM2 and MDM4 play a critical role in negative regulation of p53 in cells. p53 RE: p53-responsive element.

Automatic matches of the figure's words to Homo sapiens gene names (unchecked): MDM4, TP53, MDM2
